Pathway: tRNA-queuosine biosynthesis
Organism: Thermosynechococcus vestitus (strain NIES-2133 / IAM M-273 / BP-1)

Class: tRNA modification

Member: S-adenosylmethionine:tRNA ribosyltransferase-isomerase, gene queA (tll0922), UniProt Q8DKD7, EC 2.4.99.17
  7-aminomethyl-7-carbaguanosine(34) in tRNA + S-adenosyl-L-methionine = epoxyqueuosine(34) in tRNA + adenine + L-methionine + 2 H(+) [RHEA:32155]
  Location: Cytoplasm
  Function: Transfers and isomerizes the ribose moiety from AdoMet to the 7-aminomethyl group of 7-deazaguanine (preQ1-tRNA) to give epoxyqueuosine (oQ-tRNA).
  Evidence for the pathway: by sequence model
Member: NADPH-dependent 7-cyano-7-deazaguanine reductase, gene queF (tll0218), UniProt Q8DMA3, EC 1.7.1.13
  7-aminomethyl-7-carbaguanine + 2 NADP(+) = 7-cyano-7-carbaguanine + 2 NADPH + 3 H(+) [RHEA:13409]
  Location: Cytoplasm
  Evidence for the pathway: by sequence model
Member: Epoxyqueuosine reductase, gene queG (tlr0587), UniProt Q8DLA9, EC 1.17.99.6
  epoxyqueuosine(34) in tRNA + AH2 = queuosine(34) in tRNA + A + H2O [RHEA:32159]
  Cofactors: cob(II)alamin, [4Fe-4S] cluster
  Location: Cytoplasm
  Function: Catalyzes the conversion of epoxyqueuosine (oQ) to queuosine (Q), which is a hypermodified base found in the wobble positions of tRNA(Asp), tRNA(Asn), tRNA(His) and tRNA(Tyr).
  Evidence for the pathway: by sequence model
Member: Queuine tRNA-ribosyltransferase, gene tgt (tll0080), UniProt Q8CWM7, EC 2.4.2.29
  7-aminomethyl-7-carbaguanine + guanosine(34) in tRNA = 7-aminomethyl-7-carbaguanosine(34) in tRNA + guanine [RHEA:24104]
  Cofactors: Zn(2+)
  Evidence for the pathway: by sequence model
